EC 1.14.13.92: phenylacetone monooxygenase (BRENDA) (part 1 of 3)
Synonyms: 4-hydroxyacetophenone monooxygenase, Baeyer-Villiger monooxygenase, BVMO, EtaA, HAPMO, M-PAMO, More, PAMO, phenylacetone monooxygenase
BRENDA pathways: cyclohexanol degradation
KEGG pathways: Microbial metabolism in diverse environments; Polycyclic aromatic hydrocarbon degradation
MetaCyc pathways: cyclohexanol degradation; ethionamide activation

Protein in Thermobifida fusca: studied in [Fraaije 2005, Schulz 2005, De Gonzalo 2006, de Gonzalo 2005, Rodriguez 2008, Rioz-Martinez 2009, Reetz 2009, Dudek 2010, Dudek 2011, Dudek 2013, de Gonzalo 2012, Andrade 2011, Rodriguez 2012]; pamO (Q47PU3) [Malito 2004, Zambianchi 2007, Torres Pazmino 2008, Parra 2015, Carvalho 2017, Gran-Scheuch 2021, Seo 2022, Parshin 2020, Purwani 2021, Yang 2019, Carvalho 2018]; a moderately thermophilic bacterium [Bocola 2005]
Reaction and mechanism in Thermobifida fusca: phenylacetone + NADPH + H+ + O2 = benzyl acetate + NADP+ + H2O (reaction mechanism) [Bocola 2005]; phenylacetone + NADPH + H+ + O2 = benzyl acetate + NADP+ + H2O (reaction mechanism and catalytic cycle, rapid binding of NADPH is followed by a transfer of the (4R)-hydride from NADPH to the FAD cofactor. The reduced PAMO is rapidly oxygenated by molecular oxygen, yielding a C4a-peroxyflavin. The peroxyflavin enzyme intermediate, possibly a Criegee intermediate or a C4a-hydroxyflavin form, reacts with phenylacetone to form benzylacetate, residue R337 is important in catalysis, overview) [Zambianchi 2007, Torres Pazmino 2008, Rodriguez 2008]; phenylacetone + NADPH + H+ + O2 = benzyl acetate + NADP+ + H2O (catalytic mechanism, via C4a-peroxyflavin and Criegee intermediates, of phenylacetone monooxygenases for the native substrate phenylacetone as well as for a linear non-native substrate 2-octanone, using molecular dynamics simulations, quantum mechanics and quantum mechanics/molecular mechanics calculations, and theoretical basis for the preference of the enzyme for the native aromatic substrate over non-native linear substrates, overview) [Carvalho 2017]; phenylacetone + NADPH + H+ + O2 = benzyl acetate + NADP+ + H2O (the reaction mechanism of BVMO, and particularly PAMO, with native substrate phenylacetone proceeds via the formation of a Criegee intermediate with anionic character, which is subsequently rearranged via the migration of alkyl group to yield the product ester, reaction mechanism, overview. Modeling of the reaction intermediate C4a-peroxyflavin) [Carvalho 2018]
Natural substrates and products in Thermobifida fusca: phenylacetone + NADPH + H+ + O2 -> benzyl acetate + NADP+ + H2O [De Gonzalo 2006, de Gonzalo 2005, Zambianchi 2007, Torres Pazmino 2008, Rodriguez 2008, Dudek 2011, Dudek 2013, de Gonzalo 2012, Andrade 2011, Rodriguez 2012, Parra 2015, Carvalho 2017, Gran-Scheuch 2021, Seo 2022, Parshin 2020, Purwani 2021, Yang 2019, Carvalho 2018]
Substrates and products in Thermobifida fusca: (2-methylphenyl)acetone + NADPH + O2 -> ? + NADP+ + O2 [Fraaije 2005]; 2-dodecanone + NADPH + O2 -> ? + NADP+ [Fraaije 2005]; 4-hydroxyacetophenone + NADPH + O2 -> acetic acid 4-hydroxyphenyl ester + NADP+ + O2 [Fraaije 2005]; benzylacetone + NADPH + O2 -> ? + NADP+ + H2O [Fraaije 2005]; bicyclohept-2-en-6-one + NADPH + O2 -> ? + NADP+ + O2 [Fraaije 2005]; ethionamide + NADPH + O2 -> ? + NADP+ + O2 [Fraaije 2005]; methyl 4-tolylsulfide + NADPH + O2 -> ? + NADP+ + O2 [Fraaije 2005]; phenylacetone + NADPH + H+ + O2 -> benzyl acetate + NADP+ + H2O [Fraaije 2005, Malito 2004, Bocola 2005]; 2-methylphenylcyclohexanone + NADPH + O2 -> 7-benzyloxepan-2-one + NADP+ + H2O (mutant P3 prefers the R-isomer) [Bocola 2005]; 2-phenylcyclohexanone + NADPH + O2 -> 7-phenyloxepan-2-one + NADP+ + H2O (molecular modeling of the Criegee intermediate, the wild-type enzyme prefers the S-isomer, while mutants P1-P3 all prefer the R-isomer) [Bocola 2005]; 4-phenylcyclohexanone + NADPH + O2 -> 4-phenyl-hexano-6-lactone + NADP+ + H2O [Bocola 2005]; substrate selectivity and stereospecificity of wild-type and mutant enzymes, overview [Bocola 2005]; rac-bicyclo [3.2.0]hept-2-en-6-one + NADPH + O2 -> ? (activity and stereoselectivity of wild-type and mutant enzymes, overview) [Schulz 2005]; enzyme activity in a variety of different aqueousorganic media using organic sulfides as substrates, enantioselectivity, overview [De Gonzalo 2006]; (R)-1-acetoxy-phenylacetone + NADPH + O2 -> (R)-1-hydroxy-1-phenylacetone + NADP+ + H2O [de Gonzalo 2005]; (S)-nicotine + NADPH + O2 -> ? [de Gonzalo 2005]; 3-phenylpenta-2,4-dione + NADPH + O2 -> (R)-phenylacetylcarbinol + NADP+ + H2O (product: the product is a well-known precursor in the synthesis of ephedrine and pseudoephedrine) [de Gonzalo 2005]; benzylacetone + NADPH + O2 -> ? (low activity) [de Gonzalo 2005]; diketone + NADPH + O2 -> (R)-1-acetoxy-phenylacetone + NADP+ + H2O [de Gonzalo 2005]; the recombinant His-tagged enzyme is active with a large range of sulfides and ketones, as well as with several sulfoxides, an amine and an organoboron compound, high enantioselectivity dependeing on the substrate, substrate specificity, overview [de Gonzalo 2005]; N,N-dimethylbenzylamine + NADPH + O2 -> N,N-dimethylbenzylamine N-oxide + NADP+ + H2O [de Gonzalo 2005]; phenylboronic acid + NADPH + O2 -> ? (formation of phenol) [de Gonzalo 2005]; 2-phenylpropionaldehyde + NADPH + H+ + O2 -> ? [Zambianchi 2007]; PAMO is an FAD-containing Baeyer-Villiger monooxygenase, two different residues are responsible for the pH effects on PAMO enantioselectivity, protonation of Arg337 and the FAD:C4a-hydroperoxide/FAD:C4a-peroxide equilibrium are the major factors responsible for the fine-tuning of PAMO enantioselectivity in Baeyer-Villiger oxidation and sulfooxidation, respectively [Zambianchi 2007]
Substrates and products in Thermobifida fusca: phenylacetone + NADPH + H+ + O2 -> benzyl acetate + NADP+ + H2O (enantioselective reaction, regulation mechanism, overview) [Zambianchi 2007]; thioanisole + NADPH + H+ + O2 -> ? (the asymmetric oxidation of thioanisole to sulfoxide is accompanied by the overoxidation to achiral sulfone) [Zambianchi 2007]; PAMO is an FAD-containing Baeyer-Villiger monooxygenase [Torres Pazmino 2008]; (R)-2-acetoxyphenylacetonitrile + NADPH + H+ + O2 -> ? (enantioselective reaction) [Rodriguez 2008]; (R)-3-(4-bromophenyl)butan-2-one + NADPH + H+ + O2 -> ? (enantioselective reaction) [Rodriguez 2008]; (S)-1-(3-trifluoromethylphenyl)ethyl acetate + NADPH + H+ + O2 -> ? (enantioselective reaction) [Rodriguez 2008]; 3-(3-trifluoromethylphenyl)butan-2-one + NADPH + H+ + O2 -> ? (enantioselective reaction) [Rodriguez 2008]; 3-phenyl-2-butanone + NADPH + H+ + O2 -> (R)-3-phenylbutan-2-one + (S)-1-phenyethyl acetate (enantioselective reaction) [Rodriguez 2008]; alpha-acetylphenylacetonitrile + NADPH + H+ + O2 -> (R)-2-acetoxyphenylacetonitrile + NADP+ + H2O (enantioselective reaction; product: enantiopure product formation) [Rodriguez 2008]; 1-indanone + NADPH + H+ + O2 -> 1-isochromanone + NADP+ + H2O (reaction product is only synthesized by the mutant M446G of phenylacetone monooxygenase of Thermobifida fusca, reaction is performed in presence of 10 U glucose-6-phosphate dehydrogenase and glucose-6-phosphate to recover NADPH) [Rioz-Martinez 2009]; 2-indanone + NADPH + H+ + O2 -> 3-isochromanone + NADP+ + H2O (substrate is only accepted by the mutant M446G of phenylacetone monooxygenase of Thermobifida fusca, reaction is performed in presence of 10 U glucose-6-phosphate dehydrogenase and glucose-6-phosphate to recover NADPH) [Rioz-Martinez 2009]; benzocyclobutanone + NADPH + O2 -> 2-coumaranone + NADP+ + H2O (reaction is performed in presence of 10 U glucose-6-phosphate dehydrogenase and glucose-6-phosphate to recover NADPH) [Rioz-Martinez 2009]; phenylacetone + NADPH + O2 -> benzyl acetate + NADP+ + H2O (reaction is performed in presence of 10 U glucose-6-phosphate dehydrogenase and glucose-6-phosphate to recover NADPH) [Rioz-Martinez 2009]; phenylacetone + NADPH + O2 -> benzyl acetate + NADP+ + H2O (reaction is performed in presence of 2 U secondary alcohol dehydrogenase from Thermoanaerobacter ethanolicus and isopropanol to recover NADPH) [Reetz 2009]; rac-2-ethylcyclohexanone + NADPH + O2 -> benzyl acetate + NADP+ + H2O (substrate is only accepted by mutants of phenylacetone monooxygenase, reaction is performed in presence of 2 U secondary alcohol dehydrogenase from Thermoanaerobacter ethanolicus and isopropanol to recover NADPH) [Reetz 2009]
Substrates and products in Thermobifida fusca: determination of enantioselectivity of wild-type and mutant enzymes with different substrates and cofactors, overview. Residue K336 has a significant and beneficial effect on the enantioselectivity of Baeyer-Villiger oxidations and sulfoxidations [Dudek 2010]; rac-3-methyl-4-phenylbutan-2-one + NADH + H+ + O2 -> (2R)-1-phenylpropan-2-yl acetate + NAD+ + H2O (enantioselective reaction by PAMO) [Dudek 2010]; rac-3-methyl-4-phenylbutan-2-one + NADPH + H+ + O2 -> (2R)-1-phenylpropan-2-yl acetate + NADP+ + H2O (enantioselective reaction by PAMO) [Dudek 2010]; thioanisole + NADH + H+ + O2 -> thioanisole sulfoxide + NAD+ + H2O (low activity, less enantioselective reaction) [Dudek 2010]; thioanisole + NADPH + H+ + O2 -> thioanisole sulfoxide + NADP+ + H2O (enantioselective reaction; product: mainly (R)-sulfoxide) [Dudek 2010]; bicyclo[3.2.0]hept-2-en-6-one + NADPH + H+ + O2 -> ? [Dudek 2011, Dudek 2013]; thioanisole + NADPH + H+ + O2 -> ? [Dudek 2011, Dudek 2013]; (2R,3S)-3-methyl-2-pentylcyclopentanone + NADPH + H+ + O2 -> ? (less than 5% conversion) [Dudek 2013]; 2-benzylcyclopentanone + NADPH + H+ + O2 -> ? (about 10% conversion) [Dudek 2013]; 2-nonanone + NADPH + H+ + O2 -> ? (less than 40% conversion) [Dudek 2013]; 2-octanone + NADPH + H+ + O2 -> ? [Dudek 2013]; 2-phenylcyclohexanone + NADPH + H+ + O2 -> ? [Dudek 2013]; 3-(4-chlorophenyl)cyclobutanone + NADPH + H+ + O2 -> ? (about 40% conversion) [Dudek 2013]; 3-benzylcyclobutanone + NADPH + H+ + O2 -> ? (about 45% conversion) [Dudek 2013]; 3-octanone + NADPH + H+ + O2 -> ? [Dudek 2013]; 3-phenylcyclobutanone + NADPH + H+ + O2 -> ? (about 70% conversion) [Dudek 2013]; bicyclo[2.2.1]heptan-2-one + NADPH + H+ + O2 -> ? (about 5% conversion) [Dudek 2013]; cyclohexanone + NADPH + H+ + O2 -> ? [Dudek 2013]; cyclopentanone + NADPH + H+ + O2 -> ? [Dudek 2013]; 1-[3-(benzylselanyl)phenyl]ethanone + NADPH + H+ + O2 -> 1-(3-(benzylseleninyl)phenyl)ethanone + NADP+ + H2O (more than 99% conversion) [Andrade 2011]; 1-[3-(methylselanyl)phenyl]ethanone + NADPH + H+ + O2 -> 1-(3-(methylseleninyl)phenyl)ethanone + NADP+ + H2O (76% conversion) [Andrade 2011]; 1-[4-(benzylselanyl)phenyl]ethanone + NADPH + H+ + O2 -> 1-(4-(benzylseleninyl)phenyl)ethanone + NADP+ + H2O (more than 99% conversion) [Andrade 2011]; 1-[4-(methylselanyl)phenyl]ethanone + NADPH + H+ + O2 -> 1-(4-(methylseleninyl)phenyl)ethanone + NADP+ + H2O (more than 99% conversion) [Andrade 2011]; thioanisole + NADPH + H+ + O2 -> methyl phenyl sulfoxide + NADP+ + H2O [Rodriguez 2012]
Substrates and products in Thermobifida fusca: cyclohexanone + NADPH + H+ + O2 -> epsilon-caprolactone + NADP+ + H2O (substrate of enzyme mutants, not of wild-type, overview) [Parra 2015]; 2-octanone + NADPH + H+ + O2 -> ? + NADP+ + H2O [Carvalho 2017]; for wild-type TfPAMO, the uncoupling side activity at different pHs ranges from 5.0 to 7.8%. Formation of hydrogen peroxide is rather constant (around 4.0 microM), while formation of superoxide is almost absent at low pH of 6.0, reaching 3.0 microM at high pH of 9.0-10.0 [Gran-Scheuch 2021]; the enzyme produces H2O2 in a side uncoupling reaction. The enzyme access tunnels, which may serve as exit paths for H2O2 from the active site to the bulk, are predicted by using the CAVER and/or protein energy landscape exploration (PELE) software for the phenylacetone monooxygenase variant (PAMO_C65D) from Thermobifida fusca. The simplified mechanism of flavin-dependent monooxygenases (e.g. BVMOs) consists of NAD(P)H-dependent reduction of the flavin prosthetic group, followed by activation of molecular oxygen as a (hydro)peroxyflavin, and substrate oxygenation. The catalytic cycle is closed after elimination of water and reformation of the oxidized flavin. Alternatively, the (hydro)peroxyflavin can eliminate H2O2 spontaneously (uncoupling reaction) into the oxidized flavin [Seo 2022]; 2-methylcyclohexanone + NADPH + H+ + O2 no activity with wild-type PAMO, but low to increased activity with enzyme mutants; products: ? + NADP+ + H2O [Yang 2019]; 4-methylcyclohexanone + NADPH + H+ + O2 no activity with wild-type PAMO, but low to increased activity with enzyme mutants; products: ? + NADP+ + H2O [Yang 2019]; cycloheptanone + NADPH + H+ + O2 no activity with wild-type PAMO, but low to increased activity with enzyme mutants; products: ? + NADP+ + H2O [Yang 2019]; cyclohexanone + NADPH + H+ + O2 no activity with wild-type PAMO, but low to increased activity with enzyme mutants; products: epsilon-caprolactone + NADP+ + H2O [Yang 2019]; cyclopentanone + NADPH + H+ + O2 -> 5-valerolactone + NADP+ + H2O [Yang 2019]; substrate specificity of wild-type and mutant enzymes, overview ? phenylacetone + NADPH + H+ + O2 -> benzyl acetate + NADP+ + H2O [Yang 2019]; 2-octanone + NADPH + H+ + O2 -> heptylacetate + NADP+ + H2O [Carvalho 2018]; 2-phenylcyclohexanone + NADPH + H+ + O2 -> ? + NADP+ + H2O (very low activity with wild-type PAMO, significantly increased activity with enzyme mutant P253F/G254A/R258M/L443F) [Carvalho 2018]; cyclopentanone + NADPH + H+ + O2 -> 5-valerolactone + NADP+ + H2O (very low activity with wild-type PAMO, significantly increased activity with enzyme mutant P253F/G254A/R258M/L443F) [Carvalho 2018]
Substrates and products in Thermobifida fusca: binding of cyclopentanone and 2-phenylcyclohexanone, which are the typical substrates of CPMO in group I and CHMO in group III, respectively, is analyzed with wild-type and mutant PAMO enzymes. Substrate binding analysis, overview. Residue R337 establishes a cationn-i interaction with the substrate [Carvalho 2018]
Cofactors in Thermobifida fusca: FAD [Fraaije 2005, Dudek 2010, Dudek 2011, Gran-Scheuch 2021, Seo 2022, Parshin 2020, Purwani 2021, Yang 2019, Carvalho 2018]; NADPH (can not be replaced by NADH) [Fraaije 2005]; FAD (binding structure involving Arg337, overview) [Bocola 2005]; NADPH [Bocola 2005, Schulz 2005, De Gonzalo 2006, de Gonzalo 2005, Zambianchi 2007, Torres Pazmino 2008, Rodriguez 2008, Dudek 2011, Dudek 2013, de Gonzalo 2012, Andrade 2011, Rodriguez 2012, Parra 2015, Carvalho 2017, Gran-Scheuch 2021, Seo 2022, Parshin 2020, Purwani 2021, Yang 2019, Carvalho 2018]; (R)-NADPD (deuterated cofactor derivative, the overall rate of catalysis is largely determined by the rate of hydride transfer upon replacement of NADPH by (R)-NADPD as the coenzyme, overview) [Torres Pazmino 2008]; FAD (residue R337, which is conserved in other Baeyer-Villiger monooxygenases, is positioned close to the flavin cofactor) [Torres Pazmino 2008]; NADH (poor activity with NADH, kinetics, binding mode, overview) [Dudek 2010]; NADPH (PAMO is a type I Baeyer-Villiger monooxygenase, that strongly prefers NADPH over NADH as an electron donor, the function of NADPH in catalysis cannot be easily replaced by NADH. The conserved R217 is essential for binding the adenine moiety of the nicotinamide coenzyme while it also contributes to the recognition of the 2'-phosphate moiety of NADPH, binding mode, overview. T218 and K336 do not have a strong effect on the coenzyme specificity) [Dudek 2010]
Activators (+) in Thermobifida fusca: glucose does not improve the catalytic conversion by the enzyme [Yang 2019]
Inhibitors (-) in Thermobifida fusca: 1,4-dioxane (33% inhibition at 10% concentration as co-solvent, 53% inhibition at 30%) [De Gonzalo 2006]; acetone (45% inhibition at 10% concentration as co-solvent inpresence of substrate, 93% in absence of substrate) [De Gonzalo 2006]; acetonitrile (88.5% inhibition at 30% concentration as co-solvent) [De Gonzalo 2006]; ethanol (45% inhibition at 10% concentration as co-solvent) [De Gonzalo 2006]; Isopropanol (52% inhibition at 30% concentration as co-solvent) [De Gonzalo 2006]; methanol (40% inhibition at 30% concentration as co-solvent) [De Gonzalo 2006]; n-Propanol (80% inhibition at 30% concentration as co-solvent) [De Gonzalo 2006]; Benzyl acetate (product inhibition) [Torres Pazmino 2008]; NADP+ (product inhibition, remains bound during catalysis) [Torres Pazmino 2008]; effects of a range of solvents on the biocatalytic properties of the biocatalyst, overview [Rodriguez 2008]; 2-Octanone (substrate inhibition) [Dudek 2013]; phenylacetone (substrate inhibition) [Dudek 2013]; no detrimental effect of the accumulation of superoxide on biocatalysis is demonstrated [Gran-Scheuch 2021]
KM in Thermobifida fusca: 0.059 mM for phenylacetone (30°C, pH 7.5, 0.1 mM NADPH) [Fraaije 2005]; 0.26 mM for 2-dodecanone (30°C, pH 7.5, 0.1 mM NADPH) [Fraaije 2005]; 0.36 mM for benzylacetone (30°C, pH 7.5, 0.1 mM NADPH) [Fraaije 2005]; 0.83 mM for (2-methylphenyl)acetone (30°C, pH 7.5, 0.1 mM NADPH) [Fraaije 2005]; 0.86 mM for methyl 4-tolylsulfide (30°C, pH 7.5, 0.1 mM NADPH) [Fraaije 2005]; 2.2 mM for 4-hydroxyacetophenone (30°C, pH 7.5, 0.1 mM NADPH) [Fraaije 2005]; 15 mM for bicyclohept-2-en-6-one (30°C, pH 7.5, 0.1 mM NADPH) [Fraaije 2005]; 0.059 mM for phenylacetone (wild-type enzyme) [Bocola 2005]; 0.07 mM for 2-phenylcyclohexanone (mutant P3) [Bocola 2005]; 0.5 mM for 2-phenylcyclohexanone (mutant P2) [Bocola 2005]; 2.3 mM for 2-phenylcyclohexanone (mutant P1) [Bocola 2005]; 2.5 mM for phenylacetone (mutant P3) [Bocola 2005]; 3 mM for phenylacetone (mutant P1) [Bocola 2005]; 4 mM for phenylacetone (mutant P2) [Bocola 2005]; steady-state kinetics [de Gonzalo 2005]; detailed steady-state and pre-steady-state kinetic analysis of the reductive and the oxidative half-reaction of wild-type and mutant enzymes, overview [Torres Pazmino 2008]; steady-state kinetics with NADPH and NADH cofactors, overview [Dudek 2010]; 0.0006 mM for NADPH (pH 8.0, 30°C, recombinant mutant H220N) [Dudek 2010]; 0.0007 mM for NADPH (pH 8.0, 30°C, recombinant mutant H220A) [Dudek 2010]; 0.0007 mM for NADPH (pH 8.0, 30°C, recombinant wild-type PAMO) [Dudek 2010]; 0.0011 mM for NADPH (pH 8.0, 30°C, recombinant mutant K336N) [Dudek 2010]; 0.0014 mM for NADPH (pH 8.0, 30°C, recombinant mutant T218A) [Dudek 2010]; 0.0017 mM for NADPH (pH 8.0, 30°C, recombinant mutant H220Q) [Dudek 2010]; 0.0017 mM for NADPH (pH 8.0, 30°C, recombinant mutant H220T) [Dudek 2010]; 0.0023 mM for NADPH (pH 8.0, 30°C, recombinant mutant H220W) [Dudek 2010]; 0.0024 mM for NADPH (pH 8.0, 30°C, recombinant mutant H220Q/K336N) [Dudek 2010]; 0.011 mM for NADPH (pH 8.0, 30°C, recombinant mutant H220Q/K336H) [Dudek 2010]; 0.011 mM for NADPH (pH 8.0, 30°C, recombinant mutant K336H) [Dudek 2010]; 0.02 mM for NADPH (pH 8.0, 30°C, recombinant mutant H220F) [Dudek 2010]; 0.036 mM for NADPH (pH 8.0, 30°C, recombinant mutant H220D) [Dudek 2010]; 0.17 mM for NADPH (pH 8.0, 30°C, recombinant mutant H220E) [Dudek 2010]; 0.32 mM for NADPH (pH 8.0, 30°C, recombinant mutant R217A) [Dudek 2010]; 0.85 mM for NADPH (pH 8.0, 30°C, recombinant mutant R217L) [Dudek 2010]; 0.04 mM for phenylacetone (mutant enzyme P253F/G254A/R258M/L443F, at pH 7.5 and 37°C) [Dudek 2013]
KM in Thermobifida fusca: 0.08 mM for phenylacetone (wild type enzyme, at pH 7.5 and 37°C) [Dudek 2013]; 0.25 mM for 2-Octanone (mutant enzyme P253F/G254A/R258M/L443F, at pH 7.5 and 37°C) [Dudek 2013]; 0.8 mM for 2-phenylcyclohexanone (mutant enzyme P253F/G254A/R258M/L443F, at pH 7.5 and 37°C) [Dudek 2013]; 2 mM for 2-Octanone (wild type enzyme, at pH 7.5 and 37°C) [Dudek 2013]; 4 mM for 2-phenylcyclohexanone (wild type enzyme, at pH 7.5 and 37°C) [Dudek 2013]; 1000 mM for Cyclopentanone (mutant enzyme P253F/G254A/R258M/L443F, at pH 7.5 and 37°C) [Dudek 2013]; 1200 mM for Cyclopentanone (wild type enzyme, at pH 7.5 and 37°C) [Dudek 2013]; 0.0007 mM for NADPH (at pH 9.0 and 20°C) [Rodriguez 2012]; 0.266 mM for cyclohexanone (pH 8.0, 25°C, recombinant mutant S441G/A442P/L443T/S444Q) [Parra 2015]; 0.698 mM for cyclohexanone (pH 8.0, 25°C, recombinant mutant A442P/L443V) [Parra 2015]; Michaelis-Menten kinetics [Carvalho 2017]; steady-state kinetics of wild-type and mutant enzymes [Seo 2022]; steady-state kinetic analysis of wild-type and mutant enzymes [Carvalho 2018]; 0.06 mM for phenylacetone (recombinant wild-type enzyme, pH 7.4, 25°C) [Carvalho 2018]; 0.17 mM for phenylacetone (recombinant mutant R258A, pH 7.4, 25°C) [Carvalho 2018]; 0.25 mM for 2-Octanone (recombinant mutant P253F/G254A/R258M/L443F, pH 7.4, 25°C) [Carvalho 2018]; 0.3 mM for 2-Octanone (recombinant mutant R258M, pH 7.4, 25°C) [Carvalho 2018]; 0.8 mM for 2-phenylcyclohexanone (recombinant mutant P253F/G254A/R258M/L443F, pH 7.4, 25°C) [Carvalho 2018]; 1.4 mM for phenylacetone (recombinant mutant P253F/G254A/R258M/L443F, pH 7.4, 25°C) [Carvalho 2018]; 2.1 mM for 2-Octanone (recombinant mutant R258A, pH 7.4, 25°C) [Carvalho 2018]; 3.2 mM for 2-Octanone (recombinant wild-type enzyme, pH 7.4, 25°C) [Carvalho 2018]; 44 mM for 2-phenylcyclohexanone (recombinant wild-type enzyme, pH 7.4, 25°C) [Carvalho 2018]; 1000 mM for Cyclopentanone (recombinant mutant P253F/G254A/R258M/L443F, pH 7.4, 25°C) [Carvalho 2018]; 1200 mM for Cyclopentanone (recombinant wild-type enzyme, pH 7.4, 25°C) [Carvalho 2018]
kcat in Thermobifida fusca: 0.23 s-1 for 2-dodecanone (30°C, pH 7.5, 0.1 mM NADPH) [Fraaije 2005]; 0.34 s-1 for 4-hydroxyacetophenone (30°C, pH 7.5, 0.1 mM NADPH) [Fraaije 2005]; 1.1 s-1 for bicyclohept-2-en-6-one (30°C, pH 7.5, 0.1 mM NADPH) [Fraaije 2005]; 1.8 s-1 for benzylacetone (30°C, pH 7.5, 0.1 mM NADPH) [Fraaije 2005]; 1.9 s-1 for phenylacetone (30°C, pH 7.5, 0.1 mM NADPH) [Fraaije 2005]; 2 s-1 for (2-methylphenyl)acetone (30°C, pH 7.5, 0.1 mM NADPH) [Fraaije 2005]; 2.1 s-1 for methyl 4-tolylsulfide (30°C, pH 7.5, 0.1 mM NADPH) [Fraaije 2005]; 0.22 s-1 for phenylacetone (mutant P3) [Bocola 2005]; 0.25 s-1 for phenylacetone (mutant P1) [Bocola 2005]; 0.25 s-1 for 2-phenylcyclohexanone (mutant P3) [Bocola 2005]; 0.31 s-1 for 2-phenylcyclohexanone (mutant P1) [Bocola 2005]; 0.4 s-1 for phenylacetone (mutant P2) [Bocola 2005]; 0.5 s-1 for 2-phenylcyclohexanone (mutant P2) [Bocola 2005]; 1.9 s-1 for phenylacetone (wild-type enzyme) [Bocola 2005]; all substrates show a turnover between 1.2 s-1 and 3.6 s-1 [de Gonzalo 2005]; 0.8 s-1 for NADPH (pH 8.0, 30°C, recombinant mutant H220W) [Dudek 2010]; 0.8 s-1 for NADPH (pH 8.0, 30°C, recombinant mutant R217L) [Dudek 2010]; 1 s-1 for NADPH (pH 8.0, 30°C, recombinant mutant H220Q/K336N) [Dudek 2010]; 1.2 s-1 for NADPH (pH 8.0, 30°C, recombinant mutant H220D) [Dudek 2010]; 1.2 s-1 for NADPH (pH 8.0, 30°C, recombinant mutant H220E) [Dudek 2010]; 1.2 s-1 for NADPH (pH 8.0, 30°C, recombinant mutant K336H) [Dudek 2010]; 1.6 s-1 for NADPH (pH 8.0, 30°C, recombinant mutant K336N) [Dudek 2010]; 1.9 s-1 for NADPH (pH 8.0, 30°C, recombinant mutant H220F) [Dudek 2010]; 1.9 s-1 for NADPH (pH 8.0, 30°C, recombinant mutant H220Q/K336H) [Dudek 2010]; 2.2 s-1 for NADPH (pH 8.0, 30°C, recombinant mutant R217A) [Dudek 2010]; 2.7 s-1 for NADPH (pH 8.0, 30°C, recombinant mutant H220Q) [Dudek 2010]; 2.9 s-1 for NADPH (pH 8.0, 30°C, recombinant mutant H220T) [Dudek 2010]; 3.1 s-1 for NADPH (pH 8.0, 30°C, recombinant wild-type PAMO) [Dudek 2010]; 3.3 s-1 for NADPH (pH 8.0, 30°C, recombinant mutant H220A) [Dudek 2010]; 3.6 s-1 for NADPH (pH 8.0, 30°C, recombinant mutant H220N) [Dudek 2010]; 3.8 s-1 for NADPH (pH 8.0, 30°C, recombinant mutant T218A) [Dudek 2010]; 0.07 s-1 for 2-phenylcyclohexanone (wild type enzyme, at pH 7.5 and 37°C) [Dudek 2013]; 0.3 s-1 for 2-phenylcyclohexanone (mutant enzyme P253F/G254A/R258M/L443F, at pH 7.5 and 37°C) [Dudek 2013]; 0.9 s-1 for Cyclopentanone (wild type enzyme, at pH 7.5 and 37°C) [Dudek 2013]; 1 s-1 for 2-Octanone (wild type enzyme, at pH 7.5 and 37°C) [Dudek 2013]
kcat in Thermobifida fusca: 1.4 s-1 for phenylacetone (mutant enzyme P253F/G254A/R258M/L443F, at pH 7.5 and 37°C) [Dudek 2013]; 1.6 s-1 for Cyclopentanone (mutant enzyme P253F/G254A/R258M/L443F, at pH 7.5 and 37°C) [Dudek 2013]; 2.3 s-1 for 2-Octanone (mutant enzyme P253F/G254A/R258M/L443F, at pH 7.5 and 37°C) [Dudek 2013]; 3 s-1 for phenylacetone (wild type enzyme, at pH 7.5 and 37°C) [Dudek 2013]; 0.156 s-1 for cyclohexanone (pH 8.0, 25°C, recombinant mutant S441G/A442P/L443T/S444Q) [Parra 2015]; 0.304 s-1 for cyclohexanone (pH 8.0, 25°C, recombinant mutant A442P/L443V) [Parra 2015]; 0.04 s-1 for phenylacetone (recombinant mutant P253F/G254A/R258M/L443F, pH 7.4, 25°C) [Carvalho 2018]; 0.067 s-1 for 2-Octanone (recombinant mutant R258M, pH 7.4, 25°C) [Carvalho 2018]; 0.07 s-1 for 2-phenylcyclohexanone (recombinant wild-type enzyme, pH 7.4, 25°C) [Carvalho 2018]; 0.091 s-1 for 2-Octanone (recombinant mutant R258A, pH 7.4, 25°C) [Carvalho 2018]; 0.22 s-1 for 2-Octanone (recombinant wild-type enzyme, pH 7.4, 25°C) [Carvalho 2018]; 0.3 s-1 for 2-phenylcyclohexanone (recombinant mutant P253F/G254A/R258M/L443F, pH 7.4, 25°C) [Carvalho 2018]; 0.9 s-1 for Cyclopentanone (recombinant wild-type enzyme, pH 7.4, 25°C) [Carvalho 2018]; 1.6 s-1 for Cyclopentanone (recombinant mutant P253F/G254A/R258M/L443F, pH 7.4, 25°C) [Carvalho 2018]; 2.1 s-1 for phenylacetone (recombinant mutant R258A, pH 7.4, 25°C) [Carvalho 2018]; 2.3 s-1 for 2-Octanone (recombinant mutant P253F/G254A/R258M/L443F, pH 7.4, 25°C) [Carvalho 2018]; 2.4 s-1 for phenylacetone (recombinant wild-type enzyme, pH 7.4, 25°C) [Carvalho 2018]
kcat/KM in Thermobifida fusca: 1 mM-1 s-1 for NADPH (pH 8.0, 30°C, recombinant mutant R217L) [Dudek 2010]; 7 mM-1 s-1 for NADPH (pH 8.0, 30°C, recombinant mutant H220E) [Dudek 2010]; 7 mM-1 s-1 for NADPH (pH 8.0, 30°C, recombinant mutant R217A) [Dudek 2010]; 33 mM-1 s-1 for NADPH (pH 8.0, 30°C, recombinant mutant H220D) [Dudek 2010]; 95 mM-1 s-1 for NADPH (pH 8.0, 30°C, recombinant mutant H220F) [Dudek 2010]; 110 mM-1 s-1 for NADPH (pH 8.0, 30°C, recombinant mutant K336H) [Dudek 2010]; 170 mM-1 s-1 for NADPH (pH 8.0, 30°C, recombinant mutant H220Q/K336H) [Dudek 2010]; 300 mM-1 s-1 for NADPH (pH 8.0, 30°C, recombinant mutant H220W) [Dudek 2010]; 420 mM-1 s-1 for NADPH (pH 8.0, 30°C, recombinant mutant H220Q/K336N) [Dudek 2010]; 1500 mM-1 s-1 for NADPH (pH 8.0, 30°C, recombinant mutant K336N) [Dudek 2010]; 1600 mM-1 s-1 for NADPH (pH 8.0, 30°C, recombinant mutant H220Q) [Dudek 2010]; 1700 mM-1 s-1 for NADPH (pH 8.0, 30°C, recombinant mutant H220T) [Dudek 2010]; 2700 mM-1 s-1 for NADPH (pH 8.0, 30°C, recombinant mutant T218A) [Dudek 2010]; 4000 mM-1 s-1 for NADPH (pH 8.0, 30°C, recombinant wild-type PAMO) [Dudek 2010]; 5000 mM-1 s-1 for NADPH (pH 8.0, 30°C, recombinant mutant H220A) [Dudek 2010]; 6000 mM-1 s-1 for NADPH (pH 8.0, 30°C, recombinant mutant H220N) [Dudek 2010]; 0.008 mM-1 s-1 for 2-phenylcyclohexanone (wild type enzyme, at pH 7.5 and 37°C) [Dudek 2013]; 0.37 mM-1 s-1 for 2-phenylcyclohexanone (mutant enzyme P253F/G254A/R258M/L443F, at pH 7.5 and 37°C) [Dudek 2013]; 0.48 mM-1 s-1 for 2-Octanone (wild type enzyme, at pH 7.5 and 37°C) [Dudek 2013]; 0.8 mM-1 s-1 for Cyclopentanone (wild type enzyme, at pH 7.5 and 37°C) [Dudek 2013]; 1.6 mM-1 s-1 for Cyclopentanone (mutant enzyme P253F/G254A/R258M/L443F, at pH 7.5 and 37°C) [Dudek 2013]; 9.2 mM-1 s-1 for 2-Octanone (mutant enzyme P253F/G254A/R258M/L443F, at pH 7.5 and 37°C) [Dudek 2013]; 35 mM-1 s-1 for phenylacetone (mutant enzyme P253F/G254A/R258M/L443F, at pH 7.5 and 37°C) [Dudek 2013]; 37.5 mM-1 s-1 for phenylacetone (wild type enzyme, at pH 7.5 and 37°C) [Dudek 2013]; 0.436 mM-1 s-1 for cyclohexanone (pH 8.0, 25°C, recombinant mutant A442P/L443V) [Parra 2015]; 0.577 mM-1 s-1 for cyclohexanone (pH 8.0, 25°C, recombinant mutant S441G/A442P/L443T/S444Q) [Parra 2015]; 0.00075 mM-1 s-1 for Cyclopentanone (recombinant wild-type enzyme, pH 7.4, 25°C) [Carvalho 2018]; 0.0016 mM-1 s-1 for 2-phenylcyclohexanone (recombinant wild-type enzyme, pH 7.4, 25°C) [Carvalho 2018]; 0.0016 mM-1 s-1 for Cyclopentanone (recombinant mutant P253F/G254A/R258M/L443F, pH 7.4, 25°C) [Carvalho 2018]
kcat/KM in Thermobifida fusca: 0.029 mM-1 s-1 for phenylacetone (recombinant mutant P253F/G254A/R258M/L443F, pH 7.4, 25°C) [Carvalho 2018]; 0.043 mM-1 s-1 for 2-Octanone (recombinant mutant R258A, pH 7.4, 25°C) [Carvalho 2018]; 0.069 mM-1 s-1 for 2-Octanone (recombinant wild-type enzyme, pH 7.4, 25°C) [Carvalho 2018]; 0.223 mM-1 s-1 for 2-Octanone (recombinant mutant R258M, pH 7.4, 25°C) [Carvalho 2018]; 0.375 mM-1 s-1 for 2-phenylcyclohexanone (recombinant mutant P253F/G254A/R258M/L443F, pH 7.4, 25°C) [Carvalho 2018]; 9.2 mM-1 s-1 for 2-Octanone (recombinant mutant P253F/G254A/R258M/L443F, pH 7.4, 25°C) [Carvalho 2018]; 12.4 mM-1 s-1 for phenylacetone (recombinant mutant R258A, pH 7.4, 25°C) [Carvalho 2018]; 40 mM-1 s-1 for phenylacetone (recombinant wild-type enzyme, pH 7.4, 25°C) [Carvalho 2018]
Specific activity in Thermobifida fusca: catalytic efficiency of wild-type and mutant PAMO in in vitro catalysis with two-liquid phases, overview [Schulz 2005]; substrate specificity, diverse substrates, overview [de Gonzalo 2005]
Function in Thermobifida fusca: molecular dynamics simulations and induced fit docking of wild-type and mutant enzymes with cyclohexanone [Parra 2015]; evolution (phenylacetone monooxygenase is the most stable and thermo-tolerant member of the Baeyer-Villiger monooxygenase family) [Carvalho 2017]; evolution (phenylacetone monooxygenase from Thermobifida fusca (TfPAMO) is a thermostable Baeyer-Villiger monooxygenase from the NAD(P)H/FAD-dependent oxidoreductase family) [Gran-Scheuch 2021]; construction of an enzyme structure model exhibiting most of the conserved motifs of the BVMOs, including the FAD binding domain, the NADP(H) binding domain, the flexible linkers, and the signature motif, overview [Seo 2022]; physiological function (phenylacetone monooxygenase (PAMO) catalyzes oxidation of ketones with molecular oxygen and NADPH with the formation of esters) [Parshin 2020]; evolution (phenylacetone monooxygenase, PAMO, is a NADPH-dependent Baeyer-Villiger monooxygenase) [Purwani 2021]; evolution the enzyme belongs to the group II of Baeyer-Villiger monooxygenases (BMVOs) [Yang 2019]; evolution (the enzyme belongs to the group II of Baeyer-Villiger monooxygenases (BMVOs). The prototype of the BVMO enzyme family is the Thermobifida fusca phenylacetone monooxygenase (PAMO). Phenylacetone monooxygenase is the most stable and thermo-tolerant member of the Baeyer-Villiger monooxygenases family, but it has very limited substrate scope compared with other BVMOs such as CPMO in group I or CHMO in group III) [Carvalho 2018]; enzyme molecular docking and molecular dynamics, computational modeling, overview [Carvalho 2018]
Post-translational modification in Thermobifida fusca: no posttranslational modification in the PAMO proteins expressed in Escherichia coli cells [Parshin 2020]

References:
[Fraaije 2005] Fraaije, M.W.; Wu, J.; Heuts, D.P.; van Hellemond, E.W.; Spelberg, J.H.; Janssen, D.B. Discovery of a thermostable Baeyer-Villiger monooxygenase by genome mining (2005), Appl. Microbiol. Biotechnol., 66, 393-400.
[Malito 2004] Malito, E.; Alfieri, A.; Fraaije, M.W.; Mattevi, A. Crystal structure of a Baeyer-Villiger monooxygenase (2004), Proc. Natl. Acad. Sci. USA, 101, 13157-13162.
[Bocola 2005] Bocola, M.; Schulz, F.; Leca, F.; Vogel, A.; Fraaije, M.W.; Reetz, M.T. Converting phenylacetone monooxygenase into phenylcyclohexanone monooxygenase by rational design: towards practical Baeyer-Villiger monooxygenases (2005), Adv. Synth. Catal., 347, 979-986.
[Schulz 2005] Schulz, F.; Leca, F.; Hollmann, F.; Reetz, M.T. Towards practical biocatalytic Baeyer-Villiger reactions: applying a thermostable enzyme in the gram-scale synthesis of optically active lactones in a two-liquid-phase system (2005), Beilstein J. Org. Chem., 1, 10.
[De Gonzalo 2006] De Gonzalo, G.; Ottolina, G.; Zambianchi, F.; Fraaije, M.W.; Carrea, G. Biocatalytic properties of Baeyer-Villiger monooxygenases in aqueous-organic media (2006), J. Mol. Catal. B, 39, 91-97.
[de Gonzalo 2005] de Gonzalo, G.; Torres Pazmino, D.E.; Ottolina, G.; Fraaije, M.W.; Carrea, G. Oxidations catalyzed by phenylacetone monooxygenase from Thermobifida fusca (2005), Tetrahedron, 16, 3077-3083.
[Zambianchi 2007] Zambianchi, F.; Fraaije, M.W.; Carrea, G.; de Gonzalo, G.; Rodriguez, C.; Gotor, V.; Ottolina, G. Titration and assignment of residues that regulate the enantioselectivity of phenylacetone monooxygenase (2007), Adv. Synth. Catal., 349, 1327-1331.
[Torres Pazmino 2008] Torres Pazmino, D.E.; Baas, B.J.; Janssen, D.B.; Fraaije, M.W. Kinetic mechanism of phenylacetone monooxygenase from Thermobifida fusca (2008), Biochemistry, 47, 4082-4093.
[Rodriguez 2008] Rodriguez, C.; de Gonzalo, G.; Torres Pazmino, D.E.; Fraaije, M.W.; Gotor, V. Selective Baeyer-Villiger oxidation of racemic ketones in aqueous-organic media catalyzed by phenylacetone monooxygenase (2008), Tetrahedron Asymmetry, 19, 197-203.
[Rioz-Martinez 2009] Rioz-Martinez, A.; De Gonzal, D.G.; Torres Pazmino, D.; Fraaije, M.; Gotor, V. Enzymatic Baeyer-Villiger oxidation of benzo-fused ketones: Formation of regiocomplementary lactones (2009), Eur. J. Org. Chem., 2009, 2526-2532.
[Reetz 2009] Reetz, M.T.; Wu, S. Laboratory evolution of robust and enantioselective Baeyer-Villiger monooxygenases for asymmetric catalysis (2009), J. Am. Chem. Soc., 131, 15424-15432.
[Dudek 2010] Dudek, H.M.; Torres Pazmino, D.E.; Rodriguez, C.; de Gonzalo, G.; Gotor, V.; Fraaije, M.W. Investigating the coenzyme specificity of phenylacetone monooxygenase from Thermobifida fusca (2010), Appl. Microbiol. Biotechnol., 88, 1135-1143.
[Dudek 2011] Dudek, H.M.; de Gonzalo, G.; Pazmino, D.E.; Stepniak, P.; Wyrwicz, L.S.; Rychlewski, L.; Fraaije, M.W. Mapping the substrate binding site of phenylacetone monooxygenase from Thermobifida fusca by mutational analysis (2011), Appl. Environ. Microbiol., 77, 5730-5738.
[Dudek 2013] Dudek, H.M.; Fink, M.J.; Shivange, A.V.; Dennig, A.; Mihovilovic, M.D.; Schwaneberg, U.; Fraaije, M.W. Extending the substrate scope of a Baeyer-Villiger monooxygenase by multiple-site mutagenesis (2013), Appl. Microbiol. Biotechnol., 98, 4009-4020.
[de Gonzalo 2012] de Gonzalo, G.; Rodriguez, C.; Rioz-Martinez, A.; Gotor, V. Improvement of the biocatalytic properties of one phenylacetone monooxygenase mutant in hydrophilic organic solvents (2012), Enzyme Microb. Technol., 50, 43-49.
[Andrade 2011] Andrade, L.; Pedrozo, E.; Leite, H.; Brondani, P. Oxidation of organoselenium compounds. A study of chemoselectivity of phenylacetone monooxygenase (2011), J. Mol. Catal. B, 73, 63-66.
[Rodriguez 2012] Rodriguez, C.; De Gonzalo, G.; Gotor, V. Optimization of oxidative bioconversions catalyzed by phenylacetone monooxygenase from Thermobifida fusca (2012), J. Mol. Catal. B, 74, 138-143.
[Parra 2015] Parra, L.P.; Acevedo, J.P.; Reetz, M.T. Directed evolution of phenylacetone monooxygenase as an active catalyst for the Baeyer-Villiger conversion of cyclohexanone to caprolactone (2015), Biotechnol. Bioeng., 112, 1354-1364 .
[Carvalho 2017] Carvalho, A.T.P.; Dourado, D.F.A.R.; Skvortsov, T.; de Abreu, M.; Ferguson, L.J.; Quinn, D.J.; Moody, T.S.; Huang, M. Catalytic mechanism of phenylacetone monooxygenases for non-native linear substrates (2017), Phys. Chem. Chem. Phys., 19, 26851-26861 .
[Gran-Scheuch 2021] Gran-Scheuch, A.; Parra, L.; Fraaije, M. Systematic assessment of uncoupling in flavoprotein oxidases and monooxygenases (2021), ACS Sust. Chem. Eng., FEHLT, 0000 .
[Seo 2022] Seo, E.; Kim, M.; Park, S.; Park, S.; Oh, D.; Bornscheuer, U.; Park, J. Enzyme access tunnel engineering in Baeyer-Villiger monooxygenases to improve oxidative stability and biocatalyst performance (2022), Adv. Synth. Catal., 364, 555-564 .
[Parshin 2020] Parshin, P.D.; Pometun, A.A.; Martysuk, U.A.; Kleymenov, S.Y.; Atroshenko, D.L.; Pometun, E.V.; Savin, S.S.; Tishkov, V.I. Effect of His6-tag position on the expression and properties of phenylacetone monooxygenase from Thermobifida fusca (2020), Biochemistry (Moscow), 85, 575-582 .
[Purwani 2021] Purwani, N.N.; Martin, C.; Savino, S.; Fraaije, M.W. Modular assembly of phosphite dehydrogenase and phenylacetone monooxygenase for tuning cofactor regeneration (2021), Biomolecules, 11, 905 .
[Yang 2019] Yang, G.; Cang, R.; Shen, L.; Xue, F.; Huang, H.; Zhang, Z. Expanding the substrate scope of phenylacetone monooxygenase from Thermobifida fusca towards cyclohexanone by protein engineering (2019), Catal. Commun., 119, 159-163 .
[Carvalho 2018] Carvalho, A.T.P.; Dourado, D.F.A.R.; Skvortsov, T.; de Abreu, M.; Ferguson, L.J.; Quinn, D.J.; Moody, T.S.; Huang, M. Spatial requirement for PAMO for transformation of non-native linear substrates (2018), Phys. Chem. Chem. Phys., 20, 2558-2570 .